Streptothricin F acid
KEGG compound C19786

Properties
* Formula: C19H36N8O9
* Exact mass: 520.2605
* Mol weight: 520.54

Reactions
* Streptothricin F + H2O <=> Streptothricin F acid (R09657, EC 3.5.2.19)

Cross-references
* PubChem: 135626253
